TLR7: pathway-derived functional interactions
Reactome functional interaction network. Organism: Homo sapiens.

TLR7 acts on [activation, same complex, shared input] TRAF6.
TLR7 acts on [catalysis, shared input] UBE2N, UBE2V1.
TLR7 is acted on by [catalysis] CTSB, CTSK, CTSL, CTSS, LGMN.
TLR7 is acted on by [expression control] BATF, BCL11A, BCL3, CEBPB, CTCF, EGR1, EP300, IRF4, MEF2A, MEF2C, NFKB1, PAX5, POU2F2, RXRA, SP1, SPI1, SRF, STAT3, TCF12, YY1.
TLR7 is functionally linked, without direction, to [same complex, shared input] CNPY3, HSP90B1, IRAK1, IRAK2, IRAK4, IRF7, MYD88, UNC93B1.
TLR7 is functionally linked, without direction, to [shared input] TLR9.